Pathway figure: Regulation of CtrA levels and activity
Paper: An intracellular compass spatially coordinates cell cycle modules in Caulobacter crescentus. Keren Lasker, et al. Curr Opin Microbiol. ;33:131-139. PMC5069156, Figure 2
Automatic matches of the figure's words to Homo sapiens gene names (unchecked): PDE6A, PLEC, PATJ

Caption: Regulation of CtrA levels and activity. (a) A more detailed pathway diagram of the regulatory network driving CtrA activation (orange) and CtrA degradation (blue), which was simplified in . Highlighted in brown: polar scaffolds PodJ and SpmX and the compartment-sensors PleD and DivK. The members of the pathways communicate via activation, inhibition, synthesis (of cdG), localization, transcriptional control (by CtrA and TacA), and degradation (by ClpXP and PdeA). Different arrowheads represent these distinct communication modes. (b) Snapshots of ClpXP dependent proteolysis as a function of cell cycle progression. Dark gray boxes represent active signaling function; white boxes represent a lack of activity. Divided boxes represent compartment-specific activity. Top: approximately 90 minutes into the cell cycle, ClpXP (purple and brown) degrades FtsZ (green) at the division plane. PleC phosphatase activity maintains low cdG levels and high CckA activity. High CckA activity maintains high CpdR~P levels, the inactive form. Middle: once compartmentalization completes, PleC is no longer present in the stalked compartment, deactivating CckA and promoting unphosphorylated CpdR (light brown) specifically in the stalked compartment. Unphosphorylated CpdR localizes ClpXP to the stalked pole and promotes degradation of the cdG phosphodiesterase, PdeA (dark blue). Bottom: once PdeA is degraded, cdG levels can rise again in the stalked compartment, allowing PopA to bind cdG and, with RcdA (light brown), direct CtrA (gray) to ClpXP for degradation.
